MNXR112662: 3-methyl-5-oxo-2,5-dihydrofuran-2-acetate delta3-delat2-isomerase

Reaction: H(+) (MNXM1) + 3-methylmuconolactone (MNXM3181) = 4-Methyl-3-oxoadipate-enol-lactone (MNXM6896)
Mass and charge balanced.
Compounds:
- H(+) (MNXM1; mnx:PROTON), H, charge 1, SMILES [H+]
- 3-methylmuconolactone (MNXM3181; metacycM:CPD-10824), C7H7O4, charge -1, SMILES CC1=CC(=O)O[C@H]1CC(=O)[O-]
- 4-Methyl-3-oxoadipate-enol-lactone (MNXM6896; chebi:81662), C7H8O4, charge 0, SMILES CC1=C(CC(=O)O)OC(=O)C1
EC numbers: 5.3.3.-; 5.3.3.4 (muconolactone Delta-isomerase); 5.5.1.-

The same reaction in each source database:
- KEGG R09225 (3-methyl-5-oxo-2,5-dihydrofuran-2-acetate delta3-delat2-isomerase): 3-Methylmuconolactone <=> 4-Methyl-3-oxoadipate-enol-lactone
- MetaCyc RXN-10082: 3-methylmuconolactone => 4-methyl-3-oxoadipate-enol-lactone
- ModelSEED rxn16087 (3-methyl-5-oxo-2,5-dihydrofuran-2-acetate delta3-delat2-isomerase; R09225): 3-Methylmuconolactone = 4-Methyl-3-oxoadipate-enol-lactone
